# BCR (BCR activator of RhoGEF and GTPase)

Organism: Homo sapiens
Source: PhosphoSitePlus kinase-substrate dataset
Notation: residue and position, then seven residues on each side, with modifiable residues in lower case

Substrates (3):
- AFDN (afadin, adherens junction formation factor): T909 VVTVAENtADELARS (in vitro)
- YWHAQ (tyrosine 3-monooxygenase/tryptophan 5-monooxygenase activation protein theta): S232 LTLWtsDsAGEECDA (in vitro)
- YWHAZ (tyrosine 3-monooxygenase/tryptophan 5-monooxygenase activation protein zeta): T232 LTLWtsDtQGDEAEA (in vitro)
